Receptor: KLRB1
Organism: Homo sapiens
Protein name: Killer cell lectin-like receptor subfamily B member 1

Ligands in cell-cell communication lists:
1. CLEC2D (C-type lectin domain family 2 member D): listed by CellChatDB (via LIANA), CellChatDB v2, CellPhoneDB (via LIANA), CellTalkDB, ConnectomeDB2025, ICELLNET v2, LIANA consensus, NicheNet v2, OmniPath ligrecextra, connectomeDB2020; CLEC signalling; cell-cell contact; plasma membrane ligand; PMID 24223577, 21572041, 29721382, 26147876, 12858173, 14990792, 16339512, 16751398, 36028489
2. CLEC2L (C-type lectin domain family 2 member L): listed by CellChatDB (via LIANA), CellChatDB v2, ConnectomeDB2025, NicheNet v2; CLEC signalling; cell-cell contact; inferred from the human pair; PMID 24223577, 12858173
3. CLEC1B (C-type lectin domain family 1 member B): listed by CellChatDB (via LIANA), CellChatDB v2, LIANA consensus; CLEC signalling; cell-cell contact; PMID 24223577
4. CLEC2A (C-type lectin domain family 2 member A): listed by CellChatDB (via LIANA), CellChatDB v2, NicheNet v2; CLEC signalling; cell-cell contact; PMID 24223577
5. CLEC2B (C-type lectin domain family 2 member B): listed by CellChatDB (via LIANA), CellChatDB v2, NicheNet v2; CLEC signalling; cell-cell contact; PMID 24223577
6. CD69 (Early activation antigen CD69): listed by CellChatDB (via LIANA), CellChatDB v2; CLEC signalling; cell-cell contact; PMID 24223577